UPF2
Type: protein
Organism: Homo sapiens
Identifier: Q9HAU5
Protein name: Regulator of nonsense transcripts 2

Targets:
- UPF2 up-regulates Synaptic_plasticity (phenotype) (indirect). PMID 31636381
- UPF2 up-regulates the activity of UPF1 by binding. PMID 18066079
- UPF2 is a component of Upf-EJC (complex). PMID 17803942